SKI (Homo sapiens): relations recorded in PhosphoSitePlus

SKI has its phosphorylation controlled by AKT1 [PMID 19875456]; AURKA [PMID 21552520, 22617229, 23186163, 23749302, 24048523, 25159151 and 3 more].